MNXR131497: flavin reductase (NADPH)

Reaction: Unknown (MNXM1104963) + 2 FMNH2 (MNXM1107623) + 2 NADP(+) (MNXM5) = 2 FMN (MNXM1364147) + Cibacron Marine (MNXM167431) + 2 NADPH (MNXM738702)
Not balanced or not checked.
EC numbers: 1.5.1.30 (flavin reductase (NADPH))

The same reaction in each source database:
- SABIO-RK 12765: 2 H+ + 2 NADPH + 2 Riboflavin-5-phosphate + Cibacron Marine = Unknown + 2 NADP+ + 2 Reduced FMN
